D-alanyl carrier protein (gene DLTC, UniProt P0A3A1, HMDBP13869); also called DCP, D-alanine--poly(phosphoribitol) ligase subunit 2

Organism: Streptococcus agalactiae 2603V/R
Specific function: Carrier protein involved in the D-alanylation of lipoteichoic acid (LTA). The loading of thioester-linked D-alanine onto DltC is catalyzed by D-alanine--D-alanyl carrier protein ligase DltA. The DltC-carried D-alanyl group is further transferred to cell membrane phosphatidylglycerol (PG) by forming an ester bond, probably catalyzed by DltD. D-alanylation of LTA plays an important role in modulating the properties of the cell wall in Gram-positive bacteria, influencing the net charge of the cell wall.
Domains: PP-binding (PF00550)

Associated metabolites:
Lipoteichoic acid

Pathways:
Cationic antimicrobial peptide (CAMP) resistance (map01503); D-Amino acid metabolism (map00470); lipoteichoic acid biosynthesis; Two-component system (map02020)

Gene Ontology:
Biological process: lipoteichoic acid biosynthetic process; cell wall organization
Cellular component: cytoplasm
Molecular function: D-alanyl carrier activity

References:
PMID 12200547